Pathway: gluconeogenesis
Organism: Brucella canis (strain ATCC 23365 / NCTC 10854 / RM-666)

Class: Carbohydrate biosynthesis

Member: Fructose-1,6-bisphosphatase class 1, gene fbp (BCAN_B0890), UniProt A9MCF4, EC 3.1.3.11
  beta-D-fructose 1,6-bisphosphate + H2O = beta-D-fructose 6-phosphate + phosphate [RHEA:11064]
  Cofactors: Mg(2+)
  Location: Cytoplasm
  Evidence for the pathway: by sequence model
Member: Phosphoenolpyruvate carboxykinase (ATP), gene pckA (BCAN_A2135), UniProt A9M9S3, EC 4.1.1.49
  oxaloacetate + ATP = phosphoenolpyruvate + ADP + CO2 [RHEA:18617]
  Cofactors: Mn(2+)
  Location: Cytoplasm
  Function: Involved in the gluconeogenesis. Catalyzes the conversion of oxaloacetate (OAA) to phosphoenolpyruvate (PEP) through direct phosphoryl transfer between the nucleoside triphosphate and OAA.
  Evidence for the pathway: by sequence model
Member: Glucose-6-phosphate isomerase, gene pgi (BCAN_A0290), UniProt A9M7X1, EC 5.3.1.9
  alpha-D-glucose 6-phosphate = beta-D-fructose 6-phosphate [RHEA:11816]
  Location: Cytoplasm
  Evidence for the pathway: by sequence model
